Results of the First DFT Evaluation of the Whole Peniroquesine Biosynthetic Pathway and Potential Energy Charges in Each Structure
Revision of the Peniroquesine Biosynthetic Pathway by Retro-Biosynthetic Theoretical Analysis: Ring Strain Controls the Unique Carbocation Rearrangement Cascade. Taro Matsuyama, et al. JACS Au. 2023 Jun 26;3(6):1596-1603. PMC10301677, S1

Positive charge; red, negative charge; blue. Potential energies (kcal mol–1, Gibbs free energies calculated at the M06-2X/6-31+G(d,p) level) relative to IM1 are shown in parentheses.
